Organisms with evidence: Oryza sativa, Oryza sativa
Source: PlantCyc 17.0

Reactions in order:
1. (indol-3-yl)acetate + L-glutamate + ATP => H+ + (indol-3-yl)acetyl-L-glutamate + AMP + pyrophosphate (EC 6.3)
   enzyme: indole-3-acetyl-glutamate synthetase [Arabidopsis thaliana], encoded by AT1G28130; evidence: PMID 15659623. Note: By conjugating amino acids to the potent phytohormone, indole-3-acetic acid (IAA), this enzyme helps to reduce the level of free auxin available in cells. GH3.17 can use a wide variety of amino acids as substrates in vitro, but the exact reactions catalyzed by this enzyme in vivo remain unknown.
   enzyme: indole-3-acetyl-glutamate synthetase [Arabidopsis thaliana], encoded by AT2G23170, AT4G37390; evidence: PMID 15659623. Note: By conjugating amino acids to the potent phytohormone, indole-3-acetic acid (IAA), this enzyme helps to reduce the level of free auxin available in cells. GH3.2 can use a wide variety of amino acids as substrates and it can also act on indole-3-butyric acid in vitro, but the exact reactions catalyzed by this enzyme in vivo remain unknown.
   enzyme: indole-3-acetyl-glutamate synthetase [Arabidopsis thaliana], encoded by AT4G27260; evidence: PMID 15659623. Note: By conjugating amino acids to the potent phytohormone, indole-3-acetic acid (IAA), this enzyme helps to reduce the level of free auxin available in cells. GH3.5 can use a wide variety of amino acids as substrates and it can also act on indole-3-butyric acid in vitro, but the exact reactions catalyzed by this enzyme in vivo remain unknown.
   enzyme: indole-3-acetyl-glutamate synthetase [Arabidopsis thaliana], encoded by AT5G54510; evidence: PMID 15659623. Note: By conjugating amino acids to the potent phytohormone, indole-3-acetic acid (IAA), this enzyme helps to reduce the level of free auxin available in cells. GH3.6 can use a wide variety of amino acids as substrates and it can also act on indole-3-butyric acid in vitro, but the exact reactions catalyzed by this enzyme in vivo remain unknown.
   enzyme: indole-3-acetyl-glutamate synthetase [Arabidopsis thaliana], encoded by AT1G59500; evidence: PMID 15659623. Note: By conjugating amino acids to the potent phytohormone, indole-3-acetic acid (IAA), this enzyme helps to reduce the level of free auxin available in cells. GH3.4 can use a wide variety of amino acids as substrates and it can also act on indole-3-butyric acid in vitro, but the exact reactions catalyzed by this enzyme in vivo remain unknown.
2. a glucosylated D-glucose acceptor + (indol-3-yl)acetyl-L-glutamate => a non glucosylated D-glucose acceptor + N-(β-D-glucosyl)-(indol-3-yl)acetyl-L-glutamate (EC 2.4.1)
   no enzyme is linked to this step in the database
3. N-(β-D-glucosyl)-(indol-3-yl)acetyl-L-glutamate + H2O => N-β-D-glucosyl-(indol-3-yl)acetate + L-glutamate (EC 3.5.1)
   no enzyme is linked to this step in the database
4. (indol-3-yl)acetate + L-aspartate + ATP => H+ + (indol-3-yl)acetyl-L-aspartate + AMP + pyrophosphate (EC 6.3)
   enzyme: indole-3-acetyl-aspartate synthetase [Arabidopsis thaliana], encoded by AT1G28130; evidence: PMID 15659623. Note: By conjugating amino acids to the potent phytohormone, indole-3-acetic acid (IAA), this enzyme helps to reduce the level of free auxin available in cells. GH3.17 can use a wide variety of amino acids as substrates in vitro, but the exact reactions catalyzed by this enzyme in vivo remain unknown.
   enzyme: indole-3-acetyl-aspartate synthetase [Arabidopsis thaliana], encoded by AT2G23170; evidence: PMID 15659623. Note: By conjugating amino acids to the potent phytohormone, indole-3-acetic acid (IAA), this enzyme helps to reduce the level of free auxin available in cells. GH3.2 can use a wide variety of amino acids as substrates and it can also act on indole-3-butyric acid in vitro, but the exact reactions catalyzed by this enzyme in vivo remain unknown.
   enzyme: indole-3-acetyl-aspartate synthetase [Arabidopsis thaliana], encoded by AT4G27260; evidence: PMID 15659623. Note: By conjugating amino acids to the potent phytohormone, indole-3-acetic acid (IAA), this enzyme helps to reduce the level of free auxin available in cells. GH3.5 can use a wide variety of amino acids as substrates and it can also act on indole-3-butyric acid in vitro, but the exact reactions catalyzed by this enzyme in vivo remain unknown.
   enzyme: indole-3-acetyl-aspartate synthetase [Arabidopsis thaliana], encoded by AT5G54510; evidence: PMID 15659623. Note: By conjugating amino acids to the potent phytohormone, indole-3-acetic acid (IAA), this enzyme helps to reduce the level of free auxin available in cells. GH3.6 can use a wide variety of amino acids as substrates and it can also act on indole-3-butyric acid in vitro, but the exact reactions catalyzed by this enzyme in vivo remain unknown.
   enzyme: indole-3-acetyl-aspatate synthetase [Arabidopsis thaliana], encoded by AT1G59500; evidence: PMID 15659623. Note: By conjugating amino acids to the potent phytohormone, indole-3-acetic acid (IAA), this enzyme helps to reduce the level of free auxin available in cells. GH3.4 can use a wide variety of amino acids as substrates and it can also act on indole-3-butyric acid in vitro, but the exact reactions catalyzed by this enzyme in vivo remain unknown.
   enzyme: indole-3-acetyl-asparate synthetase [Arabidopsis thaliana], encoded by AT4G37390; evidence: PMID 15659623. Note: By conjugating amino acids to the potent phytohormone, indole-3-acetic acid (IAA), this enzyme helps to reduce the level of free auxin available in cells. GH3.2 can use a wide variety of amino acids as substrates and it can also act on indole-3-butyric acid in vitro, but the exact reactions catalyzed by this enzyme in vivo remain unknown.
5. (indol-3-yl)acetyl-L-aspartate + a glucosylated D-glucose acceptor => a non glucosylated D-glucose acceptor + N-β-D-glucosyl-(indol-3-yl)acetyl-L-aspartate (EC 2.4.1)
   no enzyme is linked to this step in the database
6. N-β-D-glucosyl-(indol-3-yl)acetyl-L-aspartate + H2O => N-β-D-glucosyl-(indol-3-yl)acetate + L-aspartate (EC 3.5.1)
   no enzyme is linked to this step in the database
7. a glucosylated D-glucose acceptor + (indol-3-yl)acetate => a non glucosylated D-glucose acceptor + N-β-D-glucosyl-(indol-3-yl)acetate (EC 2.4.1)
   no enzyme is linked to this step in the database

Genes (6): AT1G28130, AT2G23170, AT4G27260, AT5G54510, AT1G59500, AT4G37390

This is the pathway indole-3-acetate inactivation VIII

Identifier: PWY-5784
Pathway class: Indole-3-acetate Inactivation
Expected taxonomic range: Embryophyta
References: PMID 17628621, 15749753, 16664134, 11154354

Summary:
IAA (indole-3-acetic acid), one of the most common active forms of the phytohormone auxin, is often present in conjugated forms. Free IAA is involved in regulating many aspects of plant growth from embryogenesis to root and shoot development and reproduction. Meanwhile, conjugated forms of auxin play varied roles: some still have biological activity, others serve as inactive storage forms, and some appear to be permanently inactivated [PMID 15749753]. IAA-amino acid conjugates have been identified and studied in many species, including Arabidopsis thaliana [PMID 15749753], cucumber (Cucumis sativus) [PMID 16664134], Scots pine (Pinus sylvestris) [PMID 11154354], and rice Oryza sativa [PMID 17628621, 15849417], and IAA-O-glucosyl esters have been encountered in multiple plant species, including, Arabidopsis and maize (Zea mays) [PMID 15749753, 4835696]. But, there is now evidence concerning the biosynthesis of another conjugated form of IAA in rice that has a canonical O-linked amino acid adduct, and a less common N-linked glucose attached to the indole portion of IAA [PMID 17628621]. There is evidence for free IAA, IAA-aspartate, and IAA-glutamate in rice [PMID 17628621, 15849417]. The simple reactions to form these two amino acid conjugates have been studied in Arabidopsis (superpathway of indole-3-acetate conjugate biosynthesis) and most likely occur in a similar manner in rice. Now, radiotracer studies indicate that these IAA conjugates can be incorporated into IAA-Asp-N-glucose and IAA-Glu-N-glucose [PMID 17628621]. Although UDP-glucose often participates in glucosyltransferase reactions the identity of the sugar donor in this reaction remains unknown. High levels of free IAA-N-glucose are detected in rice seeds, but, this compound does not appear to be a precursor for the glucosylated IAA-amino acid conjugates [PMID 17628621]. In fact, it may actually be derived from these compounds through the action of an amide hydrolase. Alternatively, this compound may be produced by the N-glucosylation of IAA, a reaction that has been proposed to occur in Scots pine [PMID 11154354] seedlings. Although these experiements only use one species, the presence of IAA-N-linked hexoses and/or IAA-N-linked-hexose-amino acid conjugates in other species such as Arabidopsis, maize, Lotus japonicus, and Scots pine [PMID 11154354, 17628621], suggests that these forms of auxin might be found throughout the plant kingdom. Neither IAA-N-glucose nor its amino acid conjugates show auxin activity in root and shoot elongation assays in rice [PMID 17628621], and their biological role in auxin metabolism and auxin signaling needs to be clarified.
